Pathway figure: Simplified diterpenoid pathway of baccatin III synthesis
Paper: Current Perspectives on Taxanes: Focus on Their Bioactivity, Delivery and Combination Therapy. Jan Škubník, et al. Plants (Basel). 2021 Mar;10(3):569. PMC8002726, F5
